Organism: Photobacterium leiognathi

Sub-pathway: pyruvate from D-glyceraldehyde 3-phosphate
Step 5 of 5: Pyruvate kinase I, gene pki, UniProt O30853, EC 2.7.1.40
  pyruvate + ATP = phosphoenolpyruvate + ADP + H(+) [RHEA:18157]
  Cofactors: Mg(2+), K(+)

Pathway: glycolysis (carbohydrate degradation) in Photobacterium leiognathi.
